Organism: Xylella fastidiosa (strain M23)

Sub-pathway: (R)-lactate from methylglyoxal
Step 2 of 2: Hydroxyacylglutathione hydrolase, gene gloB (XfasM23_1299), UniProt B2I5S5, EC 3.1.2.6
  an S-(2-hydroxyacyl)glutathione + H2O = a 2-hydroxy carboxylate + glutathione + H(+) [RHEA:21864]
  Cofactors: Zn(2+)
  Evidence for the pathway: by sequence model

Pathway: methylglyoxal degradation (secondary metabolite metabolism) in Xylella fastidiosa (strain M23).
